MNXR103618: RE2131

Reaction: formaldehyde (MNXM1364673) + (R)-adrenaline (MNXM31772) = N-methyl-4,6,7-trihydroxy-1,2,3,4-tetrahydroisoquinoline (MNXM158565) + H(+) (MNXM1) + H2O (WATER)
Mass and charge balanced.

The same reaction in each source database:
- BiGG RE2131C (RE2131): H+ + H2O H2O + N-methyl-4,6,7-trihydroxy-1,2,3,4-tetrahydroisoquinoline = Formaldehyde + Adrenaline
- VMH RE2131C: Adrenaline + formaldehyde => Water + h + N-methyl-4,6,7-trihydroxy-1,2,3,4-tetrahydroisoquinoline
